aurkb (ZFIN:ZDB-GENE-020419-40)
Organism: Danio rerio
Type: Gene Ontology causal activity model

Annotated activities:
- aurkb acts causally upstream of or within microtubule cytoskeleton organization [mutant phenotype: PMID 19543364]
- aurkb acts causally upstream of or within chromosome segregation [mutant phenotype: PMID 19543364]
- aurkb acts causally upstream of or within cleavage furrow formation [mutant phenotype: PMID 19543364]
- aurkb acts causally upstream of or within mitotic cytokinesis [mutant phenotype: PMID 19543364]